SRP101 (SGD:S000002700)
Organism: Saccharomyces cerevisiae S288C
Type: Gene Ontology causal activity model

Annotated activities:
- SRP101 acts in protein targeting to ER [mutant phenotype: PMID 1327299]
- SRP101 has signal recognition particle binding [mutant phenotype: PMID 1327299]
Other statements:
- SRP101 (located in endoplasmic reticulum membrane) [direct assay: PMID 9679135]
- SRP101 (located in endoplasmic reticulum) [high throughput direct assay: PMID 26928762]
- SRP101 (part of signal recognition particle receptor complex) [physical interaction: PMID 9679135]